Pathway figure: Signaling cross-talk at the various levels of EGFR/HER2 signaling pathways
Paper: Signaling cross-talk in the resistance to HER family receptor targeted therapy. H. Yamaguchi, et al. Oncogene. ;33(9):1073-1081. PMC3874419, Figure 1
Candidate Homo sapiens genes, from OCR of the figure and alias matching: EGFR, MAPK1, PTEN, MDM2, MTOR

Caption: Signaling cross-talk at the various levels of EGFR/HER2 signaling pathways. EGFR/HER2 signaling pathways cross-talk with other signaling pathways mainly at receptor, mediator and effector levels. The cross-talk at the receptor level includes other receptor tyrosine kinases, which have common downstream targets of EGFR/HER2, and affects their signaling pathway. The cross-talk at mediator level includes the activators of key downstream signaling, such as RAS/RAF/MEK/ERK and PI3K/AKT pathways. Multiple genetic alterations of these pathways affect the downstream effectors of EGFR/HER2 in a receptor-independent manner. The cross-talk at the effector level includes a variety of key molecules regulated by EGFR/HER2 signaling. These molecules directly regulate cell survival and growth, and their post-translational modifications are critical for cancer initiation, progression and drug sensitivity.
